Candidate Homo sapiens genes, from OCR of the figure and alias matching: RAD51, BRCA1, MTOR

Caption: Apigenin holds promise in the treatment of ischemic stroke by modulating RAD51 and BRCA1 during HRR as well as Ku70/80 in NHEJ. It activates the p53 pathway, which may elevate the transcriptional activity of BRCA1, thereby indirectly regulating the expression of RAD51 and enhancing DNA repair processes. Additionally, apigenin upregulates the expression of Ku70/80 via the p53 pathway, further promoting DNA repair. It potentially inhibits cancer cell proliferation by suppressing the PI3K/Akt signaling pathway and decreasing cellular reliance on growth signals, thereby modulating the expression of BRCA1 and RAD51. Additionally, it exhibits anti-inflammatory properties, likely through the inhibition of NF-κB activity and the reduction of DNA damage induced by inflammation, thus safeguarding the functions of BRCA1, RAD51, and Ku70/80 and enhancing DNA repair mechanisms. It may modulate the expression and repair functions of BRCA1, RAD51, and Ku70/80 through the regulation of the ERK/MAPK signaling pathway. Additionally, it activates the AMPK pathway, thereby enhancing the expression of Ku70/80 and associated proteins, which contributes to increased DNA repair. Furthermore, it indirectly facilitates Ku70 expression by eliminating oxygen free radicals and mitigating oxidative DNA damage
Paper: Utilization of natural products in diverse pathogeneses of diseases associated with single or double DNA strand damage repair. Jiali Liang, et al. Chin Med. 2025;20(NA). PMC11974029, F3
Pathway figure: Apigenin holds promise in the treatment of ischemic stroke by modulating RAD51 and BRCA1 during HRR as well as Ku70/80 in NHEJ
